DeoR family transcriptional regulator, sulfoquinovose operon repressor
KEGG ortholog K27243
Symbol: csqR

## Functional classification
KEGG Orthology (KO) > Brite Hierarchies > Protein families: genetic information processing > Transcription factors
Transcription factors > Prokaryotic type > Helix-turn-helix > DeoR family

## Genes in model organisms
Escherichia coli K-12 MG1655: csqR

## Cross-references
COG: COG1349

## References
Shimada T et al. Regulatory role of CsqR (YihW) in transcription of the genes for catabolism of the anionic sugar sulfoquinovose (SQ) in Escherichia coli K-12. Microbiology (Reading) 165:78-89 (2019) PMID:30372406
Denger K et al. Sulphoglycolysis in Escherichia coli K-12 closes a gap in the biogeochemical sulphur cycle. Nature 507:114-7 (2014) PMID:24463506
